EC 1.5.1.33: pteridine reductase (BRENDA) (part 5 of 6)
Reaction: 5,6,7,8-tetrahydrobiopterin + 2 NADP+ = biopterin + 2 NADPH + 2 H+

Source tissue:
- amastigote; Leishmania donovani [Sahi 2012]
- promastigote; Leishmania donovani [Sahi 2012]
- promastigote (cultured at 25°C in SDM-79 or M199); Leishmania infantum [Bhattacharya 2021]

Variants:
- a Leishmania infantum DHFR-TS null mutant is thymidine auxotroph showing a phenotype that can be rescued by the addition of thymidine or by transfection of the flavin-dependent bacterial thymidylate synthase (TS) gene ThyX. In DHFR-TS null mutants, it is impossible to obtain a chromosomal null mutant of PTR1 except if DHFR-TS or PTR1 are provided episomally. Episomal expression of PTR1 in these cells does not revert thymidine auxotrophy. Leishmania can survive without copies of either DHFR-TS or PTR1 but not without both. Provided that the results observed with the insect stage parasites are also replicated with intracellular parasites, it suggests that antifolate therapy in Leishmania only works if both DHFRTS and PTR1 are targeted simultaneously. Generation of a PTR1 null mutant in the DHFR-TSNEO/HYG cells using puromycin (PURO) and zeocin (ZEO) inactivation cassettes. Transfection of the PURO cassette in DHFR-TSNEO/HYG cloned cells leads to PTR1PURO/+ parasites. Transfection of the ZEO cassette in these parasites leads to the correct integration at the PTR1 locus but with a remaining intact copy of PTR1 in the population of cells analyzed. DHFR-TSNEO/HYG PTR1PURO/+ cells are complemented with episomally-expressed ThyX. These cells are able to grow in the absence of thymidine supplementation. Upon the transfection of the ZEO PTR1-inactivation cassette integration at the right locus is ontained but the hybridization signals are consistent with the population of parasites having the PTR1PURO/ZEO/+ genotype. This PTR1PURO/ZEO/+ genotype is also obtained in an independent PTR1 gene knockout experiment where ThyX is episomally expressed. When the genetic complementation is done with DHFR-TS instead of ThyX, the transfection of the ZEO PTR1-inactivation leads to a PTR1 chromosomal null mutant; Leishmania infantum [Bhattacharya 2021]
- mutational analysis of the PruA YX3K motif. Generation of an Agrobacterium. tumefaciens DELTApruA strain; Agrobacterium fabrum [Labine 2020]
- K199E (The mutant enzymes Y38D, Y195F, Y195W, and K199R are inactive even if they are purified as tetramers); Leishmania tarentolae [Leblanc 1998]
- R24A (site-directed mutagenesis, reduced activity compared to wild-type); Agrobacterium fabrum [Labine 2020]
- R24G (site-directed mutagenesis, highly reduced activity compared to wild-type); Agrobacterium fabrum [Labine 2020]
- Y161A (site-directed mutagenesis, slightly reduced activity compared to wild-type); Agrobacterium fabrum [Labine 2020]
- Y161A/Y163F (site-directed mutagenesis, inactive mutant); Agrobacterium fabrum [Labine 2020]
- Y161F/Y163F (site-directed mutagenesis, reduced activity compared to wild-type); Agrobacterium fabrum [Labine 2020]
- Y163A (site-directed mutagenesis, inactive mutant); Agrobacterium fabrum [Labine 2020]
- Y163F (site-directed mutagenesis, slightly reduced catalytic efficiency but increased activity compared to wild-type); Agrobacterium fabrum [Labine 2020]
- Y175D (mutant enzyme Y175D shows properties similar to wild type enzyme. The mutant enzymes Y38D, Y195F, Y195W, and K199R are inactive even if they are purified as tetramers); Leishmania tarentolae [Leblanc 1998]
- Y195F (The mutant enzymes Y38D, Y195F, Y195W, and K199R are inactive even if they are purified as tetramers); Leishmania tarentolae [Leblanc 1998]
- Y195W (The mutant enzymes Y38D, Y195F, Y195W, and K199R are inactive even if they are purified as tetramers); Leishmania tarentolae [Leblanc 1998]
- Y38D (The mutant enzymes Y38D, Y195F, Y195W, and K199R are inactive even if they are purified as tetramers); Leishmania tarentolae [Leblanc 1998]

Subunits:
- x * 30000, calculation from nucleotide sequence; Trypanosoma cruzi [Robello 1997]
- x * 51000, SDS-PAGE; Leishmania sp. [Kazemi 2010]
- x * 57000, SDS-PAGE, GFP-fusion protein; Leishmania donovani [Kumar 2007]
- homodimer; Leishmania major [Labine 2020]
- homodimer (2 * 28000, SDS-PAGE); Agrobacterium fabrum [Labine 2020]
- homotetramer (PTR1 is a homotetramer with four equivalent active sites and four NADPH binding sites. Each single alpha/beta-domain subunit is constructed around an NADPH binding Rossman-fold repeat that is composed of seven parallel beta-sheets that are between three alpha-helices on either side); Trypanosoma brucei brucei [Kimuda 2019]
- homotetramer (x-ray crystallography); Leishmania donovani [Barrack 2011]
- tetramer; Leishmania donovani, Trypanosoma brucei, Leishmania major [Kumar 2007, Di Pisa 2017]
- tetramer (2 * 31000, SDS-PAGE); Leishmania tarentolae [Wang 1997]
- tetramer (4 * 25700, crystal structure); Leishmania major [McLuskey 2004]
- tetramer (4 * 30000); Leishmania major [Nare 1997b]
- tetramer (4 * 30000, SDS-PAGE); Leishmania tarentolae, Leishmania major [Nare 1997a]
- tetramer (4 * 33500, recombinant enzyme, SDS-PAGE, 4 * 29000, native enzyme, SDS-PAGE); Leishmania donovani [Kumar 2004]
- tetramer (crystallization data); Trypanosoma brucei [Dawson 2006]
- tetramer (structure analysis); Leishmania tarentolae [Zhao 2003]

Molecular weight:
- 116000 Da (recombinant enzyme, gel filtration); Leishmania major [Nare 1997a]
- 116800 Da (gel filtration); Leishmania tarentolae [Wang 1997]
- 117000 Da (native enzyme, gel filtration); Leishmania major [Nare 1997a]
- 134000 Da (recombinant enzyme, gel filtration); Leishmania donovani [Kumar 2004]
- 25700 Da (4 * 25700, crystal structure); Leishmania major [McLuskey 2004]
- 29000 Da (4 * 33500, recombinant enzyme, SDS-PAGE, 4 * 29000, native enzyme, SDS-PAGE); Leishmania donovani [Kumar 2004]
- 30000 Da (4 * 30000); Leishmania major [Nare 1997b]
- 30000 Da (4 * 30000, SDS-PAGE); Leishmania tarentolae, Leishmania major [Nare 1997a]
- 30000 Da (x * 30000, calculation from nucleotide sequence); Trypanosoma cruzi [Robello 1997]
- 31000 Da (2 * 31000, SDS-PAGE); Leishmania tarentolae [Wang 1997]
- 33500 Da (4 * 33500, recombinant enzyme, SDS-PAGE, 4 * 29000, native enzyme, SDS-PAGE); Leishmania donovani [Kumar 2004]
- 51000 Da (x * 51000, SDS-PAGE); Leishmania sp. [Kazemi 2010]
- 57000 Da (x * 57000, SDS-PAGE, GFP-fusion protein); Leishmania donovani [Kumar 2007]
- 60000 Da (gel filtration); Agrobacterium fabrum [Labine 2020]

pH optimum:
- 3.7; Trypanosoma brucei [Dawson 2006]
- 4.7 (assay at); Leishmania major [Leite 2017]
- 4.7 (biopterin as substrate); Leishmania major [Nare 1997a, Nare 1997b, Bello 1994]
- 4.7 (dihydrobiopterin as substrate); Leishmania major [Nare 1997a, Bello 1994]
- 5 (recombinant enzyme); Trypanosoma brucei brucei [Landi 2020]
- 5-7 (dihydrofolate as substrate); Leishmania major [Nare 1997a]
- 5.5-8; Trypanosoma brucei, Leishmania major [Ong 2011]
- 6 (assay at); Trypanosoma brucei, Leishmania major [Di Pisa 2017]
- 6 (biopterin as substrate); Trypanosoma cruzi, Leishmania tarentolae [Robello 1997, Wang 1997]
- 6 (dihydrofolate as substrate); Leishmania major [Bello 1994]
- 6 (folate as substrate); Leishmania major [Nare 1997a, Nare 1997b, Bello 1994]
- 6 (with substrates 7,8-dihydromonapterin and NADPH); Agrobacterium fabrum [Labine 2020]
- 7.4 (assay at); Leishmania major, Trypanosoma brucei brucei [Linciano 2020]
- 7.5 (assay at); Leishmania major, Trypanosoma brucei [Tulloch 2010]

pH range:
- 4-8 (the enzyme has a pH profile somewhat broader than that of other pteridine reductases and exhibits about 20% of maximal activity at pH 8.0, inactive at pH 10.0, maximal activity at pH 6.0); Agrobacterium fabrum [Labine 2020]
- 4-9; Trypanosoma brucei, Leishmania major [Ong 2011]
- 4.5-7 (pH 4.5: about 50% of maximal activity, pH 7.0: about 30% of maximal activity with biopterin); Leishmania tarentolae [Wang 1997]
- 4.7-7 (significant decline of activity at pH 7 and 4.7); Trypanosoma cruzi [Robello 1997]

Temperature optimum:
- 22 assay at room temperature; Trypanosoma brucei brucei [Tassone 2021]
- 25 °C (assay at); Trypanosoma brucei brucei, Leishmania major, Agrobacterium fabrum [Landi 2020, Linciano 2020, Labine 2020]
- 30 °C (assay at); Leishmania major, Trypanosoma brucei [Leite 2017, Di Pisa 2017]

pH stability:
- 4.5-7.5 (enzyme LmPTR1 is stable either in pH 4.5 or pH 7.5, since Tm values does not vary significantly between these conditions); Leishmania major [Leite 2017]

Thermal stability:
- midpoint temperatures of the LmPTR1-unfolding transition (Tm) at different pHs, DMSO concentrations, and inhibitor concentrations, thermal shift enzyme assay optimization, overview; Leishmania major [Leite 2017]

Storage:
- -80°C, 20% glycerol, 20 mM beta-mercaptoethanol, stable; Leishmania major [Nare 1997a]

Crystal structure:
- crystallized in complex with reduced cofactor and two different inhibitors; Leishmania major [Cavazzuti 2008]
- enzyme in ternary complex with NADPH and inhibitor 2,4,6-triaminoquinazoline in protein solution containing 10 mg/ml protein, 20 mM sodium acetate, pH 5.3, 1 mM NADPH, 1 mM 2,4,6-triaminoquinazoline, 20 mM DTT, and 1% DMSO, hanging drop vapour diffusion method, against equal volume of 0.002 ml of reservoir solution containing 11-14% PEG 5000, 100 mM sodium acetate, pH 5.5, and 40-140 mM calcium acetate, 20°C, thin grew clumps of thin fragile rods, cryopreservation in a solution of 0% reservoir solution and 30% glycerol, X-ray diffraction structure determination and analysis at 2.6 A resolution, molecular replacement; Leishmania major [McLuskey 2004]
- in complex with NADPH, and with NADPH and biopterin, 5,6-dihydrobiopterin, or 5,6,7,8-tetrahydrobiopterin as well as in complex with NADPH and inhibitors CB3717 or trimethoprim. Enzyme does not undergo major conformational changes to accomplish binding and processing of substrates. Quinazoline moiety of inhibotr CB3717 binds similarly to pterin of substrate; Leishmania major [Schuettelkopf 2005]
- purified enzyme in a ternary complex with NADP(H) and inhibitor 2,4-diaminopyrimido[4,5-b]indol-6-ol, hanging drop vapor diffusion technique, using a precipitant solution composed of 2.0-2.5 M sodium acetate, 0.1 M sodium citrate, pH 5.0, a DMSO solution of the inhibitor compound is added to the cryoprotectant composed of the precipitant (enriched to 30% v/v glycerol) to a final concentration of 4 mM (the DMSO concentration is kept lower than 10% v/v), a few days at room temperature, X-ray diffraction structure determination and analysis at 1.30 A resolution, modelling; Trypanosoma brucei brucei [Landi 2020]
- purified enzyme LmPtr1 in ternary complex with compounds 6-hydroxy-2-(3-hydroxyphenyl)-2,3-dihydro-4H-1-benzopyran-4-one and 2-(3,4-dihydroxyphenyl)-6-hydroxy-2,3-dihydro-4H-1-benzopyran-4-one, hanging drop vapour diffusion method, mixing of 0.002 ml of 12.5 mg/ml protein in 20 mM sodium acetate, pH 5.3, containing 1 mM NADPH, and 20 mM DTT, with 0.002 ml of reservoir solution containing 12% PEG 4600, 100 mM sodium acetate buffer pH 5.5 and 120-160 mM calcium acetate, equilibration against reservoir solution, at 20°C, for complex crystals the preformed crystals are soaked in a 2 mM inhibitor solution (dissolved in a 1:1 mixture of 1,4-dioxane and water) for 4.5 h, X-ray diffraction structure determination and analysis at 2.10-2.35 A resolution; Leishmania major [Di Pisa 2017]
- purified enzyme TbPtr1 in ternary complex with compound 6-hydroxy-2-(3-hydroxyphenyl)-2,3-dihydro-4H-1-benzopyran-4-one, sitting drop vapor diffusion method, mixing of equal volumes of protein solution containing 6-10 mg/ml protein in 20 mM Tris-HCl, pH 7.5, and 10 mM DTT, with precipitant solution containing 1.5-2.5 M sodium acetate and 0.1 M sodium citrate, pH 5.0, equilibration against 0.6 ml of reservoir solution, at room temperature, several days, for complexed crystals are soaked in a 2 mM solution of the inhibitor (dissolved in a 1:1 mixture of 1,4-dioxane and water) for 4 h, X-ray diffraction structure determination and analysis at 1.70 A resolution; Trypanosoma brucei [Di Pisa 2017]
- purified recombinant enzyme in binary complex with NADPH and in ternary complex with NADPH and methotrexate, 0.02 ml of protein solution containing 20 mg/ml protein, 20 mM Tris-HCl, pH 7.0, mixed with 0.01 ml of a solution containing 4 mM NADPH, 4 mM methotrexate on ice for 1 h, then mixed with 0.01 ml of reservoir solution containing 28% 1,4-butanediol, 12.5 mM cetyl trimethyl ammonium chloride and 100 mM HEPES, pH 7.0, 5 days, 14°C, X-ray diffraction structure determination and analysis of flash frozen crystals at 2.8 A resolution, molecular replacement technique; Leishmania tarentolae [Zhao 2003]
- purified recombinant His-tagged TbPTR1, hanging drop vapour diffusion method, a few days at room temperature. Well-ordered monoclinic crystals are obtained using a precipitant solution composed of 2.0-2.5 M sodium acetate and 0.1 M sodium citrate, pH 5.0, the complex with PYR is obtained by the soaking technique, adding 3 mM of the compound (solubilized in DMSO) in crystallization drops containing preformed TbPTR1 crystals (without exceeding a DMSO/crystal solution ratio of 1:9) and incubating them overnight at room temperature, molecular replacement using a functional enzyme tetramer (PDB ID 6TBX) as searching model, and modelling; Trypanosoma brucei brucei [Tassone 2021]
- sitting drop vapor diffusion method, using 0.1 M MES pH 6.5, 10%(v/v) dioxane and 1.6 M ammonium sulfate; Leishmania donovani [Barrack 2011]

Cloning:
- expressed as a His-tagged fusion protein; Leishmania donovani [Kaur 2010b]
- expressed as N-terminal His6-tagged protein in Spodoptera frugiperda 21 cells; Trypanosoma brucei [Shanks 2010]
- expressed in Escherichia coli BL21 (DE3) GOLD cells; Leishmania donovani [Barrack 2011]
- expressed in Escherichia coli strain JM109; Leishmania sp. [Kazemi 2010]
- expression in Escherichia coli; Leishmania major, Leishmania tarentolae [Nare 1997a, Bello 1994, Wang 1997, Zhao 2003]
- expression of GFP-tagged enzyme in Leishmania donovani; Leishmania donovani [Kumar 2008]
- gene Atu1130, recombinant overexpression of N-terminally His6-tagged enzyme in Escherichia coli; Agrobacterium fabrum [Labine 2020]
- gene ptr1 from wild-type and SbIII-resistant lines, DNA and amino acid sequenc determination, analysis, and comparison, chromosomal localization, enzyme expression analysis. PTR1 protein is more expressed in the Sb-resistant lines compared to their respective wild-type counterparts; Leishmania guyanensis, Leishmania amazonensis [de Souza Moreira 2016]
- gene ptr1 from wild-type and SbIII-resistant lines, DNA and amino acid sequenc determination, analysis, and comparison, chromosomal localization, enzyme expression analysis. PTR1 protein is more expressed in the Sb-resistant lines compared to their respective wild-type counterparts. Overexpression of ptr1 gene in the wild-type Leishmania braziliensis lines increases 2fold the SbIII-resistance phenotype compared to the non-transfected counterpart; Leishmania braziliensis [de Souza Moreira 2016]
- gene ptr1 from wild-type and SbIII-resistant lines, DNA and amino acid sequenc determination, analysis, and comparison, chromosomal localization, enzyme expression analysis. PTR1 protein is more expressed in the Sb-resistant lines compared to their respective wild-type counterparts. Overexpression of ptr1 gene in the wild-type Leishmania infantum lines does not change the SbIII-resistance phenotype; Leishmania infantum [de Souza Moreira 2016]
- gene PTR1, recombinant expression of His-tagged enzyme in Escherichia coli; Trypanosoma brucei brucei [Tassone 2021]
- gene PTR1, recombinant expression of His6-tagged enzyme in Escherichia coli strain BL21(DE3); Leishmania major [Leite 2017]
- gene ptr1, recombinant overexpression of N-terminally His6-tagged enzyme in Escherichia coli; Leishmania major [Labine 2020]
- overexpressed in transgenic Leishmania parasites as N-terminal GFP-tagged PTR1-green fluorescent protein; Leishmania donovani [Singh 2009]
- overexpression of the N-terminally His-tagged enzyme in Escherichia coli strain BL21(DE3); Leishmania donovani [Kumar 2004]
- promastigote form of Leishmania donovani transfected with GFP and GFP-PTR1 chimera; Leishmania donovani [Kumar 2007]
- recombinantly expressed; Leishmania major, Trypanosoma brucei [Tulloch 2010]
- transgenic parasites overexpress a PTR1-GFP chimera (PTR1 tagged at the N-terminal with GFP); Leishmania major [Kaur 2010a]

Purification:
- HisTrap nickel-chelating column chromatography; Leishmania donovani [Barrack 2011]
- native and recombinant enzyme; Leishmania major [Nare 1997a]
- recombinant enzyme; Trypanosoma cruzi, Leishmania tarentolae [Robello 1997, Wang 1997]
- recombinant enzyme from Escherichia coli; Leishmania tarentolae [Zhao 2003]
- recombinant His-tagged enzyme from Escherichia coli; Trypanosoma brucei brucei [Tassone 2021]
- recombinant His-tagged enzyme from Escherichia coli strain BL21(DE3)by nickel affinity chromatography; Leishmania donovani [Kumar 2004]
- recombinant His6-tagged enzyme from Escherichia coli by nickel affinity chromatography, and gel filtration; Leishmania major, Agrobacterium fabrum [Labine 2020]
- T7 Tag antibody agarose column chromatography; Leishmania sp. [Kazemi 2010]
- using Ni-NTA chromatography; Leishmania donovani [Kaur 2010b]

Application:
- drug development (target for antifolate chemotherapy against Leishmania); Leishmania donovani [Kumar 2008]
- drug development (the classical antifolates targeting dihydrofolate reductase (DHFR) are ineffective towards trypanosomatid parasites owing to a metabolic bypass by the expression of pteridine reductase 1 (PTR1). The combined inhibition of PTR1 and DHFR activities in Trypanosoma parasites represents a promising strategy for the development of new effective treatments for human African trypanosomiasis (HAT)); Trypanosoma brucei brucei [Landi 2020]
- drug development (the enzyme is considered a promising target for anti-leishmanial drug development and several inhibitors that share the substrate scaffold); Leishmania major [Leite 2017]
- drug development target for antiparasite drug development; Trypanosoma cruzi, Leishmania major [Cavazzuti 2008]
- medicine (enzyme is a target for development of improved therapies for infection by trypanosomatid parasites); Leishmania major [McLuskey 2004]
- medicine (enzyme is an important chemotherapeutic target for drugs against Leishmania); Leishmania donovani [Kumar 2004]
- pharmacology (successful antifolate chemotherapy in Leishmania will have to target simultaneously both pterine reductase 1 and dihydrofolate reductase-thymidylate synthase); Leishmania major [Nare 1997b, Hardy 1997]

Names used:
- cf. EC 1.5.1.3; Leishmania major [Shamshad 2020]
- cf. EC 1.5.1.50; Agrobacterium fabrum [Labine 2020]
- Atu1130; Agrobacterium fabrum [Labine 2020]
- LaPTR1; Leishmania amazonensis [Herrera-Acevedo 2021]
- LbPTR1; Leishmania braziliensis [Herrera-Acevedo 2021]
- LdPTR1; Leishmania donovani [Kaur 2010b]
- LmPTR1; Leishmania major [Tulloch 2010, Di Pisa 2017, Shamshad 2020, Linciano 2020, Herrmann 2017, Herrera-Acevedo 2021]
- LpPTR1; Leishmania panamensis [Herrera-Acevedo 2021]
- More cf. EC 1.5.1.3; Trypanosoma brucei brucei [Tassone 2021]
- NADPH-dependent short-chain dehydrogenase/reductase pteridine reductase; Leishmania donovani [Barrack 2011]
- PruA; Agrobacterium fabrum [Labine 2020]
- pteridine reductase; Leishmania tarentolae, Leishmania major, Agrobacterium fabrum [Zhao 2003, Labine 2020]
- pteridine reductase 1; Leishmania donovani, Trypanosoma cruzi, Leishmania major, Trypanosoma brucei, Leishmania sp., Trypanosoma brucei brucei, Leishmania infantum [Kumar 2004, Kumar 2008, Cavazzuti 2008, Shanks 2010, Kaur 2009, Mpamhanga 2009, Singh 2009, Nare 2009, Kaur 2010a, Kaur 2010b, Tulloch 2010, Sienkiewicz 2010, Spinks 2011, Kazemi 2010, Ong 2011, Sahi 2012, Leite 2017, Khalaf 2014, Di Pisa 2017, Landi 2020, Shamshad 2020, Linciano 2020, Phadke 2020, Kimuda 2019, Tassone 2021]
- pteridine reductase 1; further papers [Bhattacharya 2021]
- pteridine reductase 1 (broad-spectrum enzyme of pterin and folate metabolism); Leishmania donovani [Kumar 2007]
- pteridine reductase I; Leishmania major, Leishmania amazonensis, Leishmania braziliensis, Leishmania panamensis [Herrmann 2017, Herrera-Acevedo 2021]
- PTR1; Leishmania tarentolae, Leishmania donovani, Trypanosoma cruzi, Leishmania major, Trypanosoma brucei, Leishmania sp., Leishmania guyanensis, Leishmania amazonensis, Leishmania braziliensis, Leishmania infantum, Trypanosoma brucei brucei, Leishmania panamensis [Zhao 2003, Kumar 2004, Kumar 2007, Kumar 2008, Cavazzuti 2008, Shanks 2010, Kaur 2009, Mpamhanga 2009, Singh 2009, Nare 2009, Kaur 2010a, Sienkiewicz 2010, Barrack 2011, Spinks 2011, Kazemi 2010, Ong 2011, Sahi 2012, Leite 2017, de Souza Moreira 2016, Khalaf 2014, Di Pisa 2017, Landi 2020, Shamshad 2020, Linciano 2020, Phadke 2020]
- PTR1; further papers [Labine 2020, Herrmann 2017, Kimuda 2019, Herrera-Acevedo 2021, Tassone 2021, Bhattacharya 2021]
- Tb-PR; Leishmania major, Trypanosoma brucei brucei [Shamshad 2020]
- TbPTR1; Trypanosoma brucei, Trypanosoma brucei brucei [Tulloch 2010, Khalaf 2014, Di Pisa 2017, Landi 2020, Shamshad 2020, Linciano 2020]
- tcptr1; Trypanosoma cruzi [Kimuda 2019]

References:
[Nare 1997a] Nare, B.; Hardy, L.W.; Beverley, S.M. The roles of pteridine reductase 1 and dihydrofolate reductase-thymidylate synthase in pteridine metabolism in the protozoan parasite Leishmania major (1997), J. Biol. Chem., 272, 13883-13891.
[Robello 1997] Robello, C.; Navarro, P.; Castanys, S.; Gamarro, F. A pteridine reductase gene ptr1 contiguous to a P-glycoprotein confers resistance to antifolates in Trypanosoma cruzi (1997), Mol. Biochem. Parasitol., 90, 525-535.
[Nare 1997b] Nare, B.; Luba, J.; Hardy, L.W.; Beverley, S. New approaches to Leishmania chemotherapy: pteridine reductase 1 (PTR1) as a target and modulator of antifolate sensitivity (1997), Parasitology, 114, 101-110.
[Hardy 1997] Hardy, L.W.; Matthews, W.; Nare, B.; Beverley, S.M. Biochemical and genetic tests for inhibitors of Leishmania pteridine pathways (1997), Exp. Parasitol., 87, 157-169.
[Leblanc 1998] Leblanc, E.; Papadopoulou, B.; Bernatchez, C.; Ouellette, M. Residues involved in co-factor and substrate binding of the short-chain dehydrogenase/reductase PTR1 producing methotrexate resistance in Leishmania (1998), Eur. J. Biochem., 251, 768-774.
[Bello 1994] Bello, A.R.; Nare, B.; Freedman, D.; Hardy, L.; Beverly, S.M. PTR1: a reductase mediating salvage of oxidized pteridines and methotrexate resistance in the protozoan parasite Leishmania major (1994), Proc. Natl. Acad. Sci. USA, 91, 11442-11446.
[Wang 1997] Wang, J.; Leblanc, E.; Chang, C.F.; Papadopoulou, B.; Bray, T.; Witheley, J.M.; Lin, S.X.; Quellette, M. Pterin and folate reduction by the Leishmania tarentolae H locus short-chain dehydrogenase/reductase PTR1 (1997), Arch. Biochem. Biophys., 342, 197-202.
[Zhao 2003] Zhao, H.; Bray, T.; Ouellette, M.; Zhao, M.; Ferre, R.A.; Matthews, D.; Whiteley, J.M.; Varughese, K.I. Structure of pteridine reductase (PTR1) from Leishmania tarentolae (2003), Acta Crystallogr. Sect. D, 59, 1539-1544.
[McLuskey 2004] McLuskey, K.; Gibellini, F.; Carvalho, P.; Avery, M.A.; Hunter, W.N. Inhibition of Leishmania major pteridine reductase by 2,4,6-triaminoquinazoline: structure of the NADPH ternary complex (2004), Acta Crystallogr. Sect. D, 60, 1780-1785.
[Kumar 2004] Kumar, P.; Kothari, H.; Singh, N. Overexpression in Escherichia coli and purification of pteridine reductase (PTR1) from a clinical isolate of Leishmania donovani (2004), Protein Expr. Purif., 38, 228-236.
[Schuettelkopf 2005] Schuettelkopf, A.W.; Hardy, L.W.; Beverley, S.M.; Hunter, W.N. Structures of Leishmania major pteridine reductase complexes reveal the active site features important for ligand binding and to guide inhibitor design (2005), J. Mol. Biol., 352, 105-116.
[Dawson 2006] Dawson, A.; Gibellini, F.; Sienkiewicz, N.; Tulloch, L.B.; Fyfe, P.K.; McLuskey, K.; Fairlamb, A.H.; Hunter, W.N. Structure and reactivity of Trypanosoma brucei pteridine reductase: inhibition by the archetypal antifolate methotrexate (2006), Mol. Microbiol., 61, 1457-1468.
[Kumar 2007] Kumar, P.; Sundar, S.; Singh, N. Degradation of pteridine reductase 1 (PTR1) enzyme during growth phase in the protozoan parasite Leishmania donovani (2007), Exp. Parasitol., 116, 182-189.
[Kumar 2008] Kumar, P.; Kumar, A.; Verma, S.S.; Dwivedi, N.; Singh, N.; Siddiqi, M.I.; Tripathi, R.P.; Dube, A.; Singh, N. Leishmania donovani pteridine reductase 1: biochemical properties and structure-modeling studies (2008), Exp. Parasitol., 120, 73-79.
[Cavazzuti 2008] Cavazzuti, A.; Paglietti, G.; Hunter, W.N.; Gamarro, F.; Piras, S.; Loriga, M.; Allecca, S.; Corona, P.; McLuskey, K.; Tulloch, L.; Gibellini, F.; Ferrari, S.; Costi, M.P. Discovery of potent pteridine reductase inhibitors to guide antiparasite drug development (2008), Proc. Natl. Acad. Sci. USA, 105, 1448-1453.
[Shanks 2010] Shanks, E.J.; Ong, H.B.; Robinson, D.A.; Thompson, S.; Sienkiewicz, N.; Fairlamb, A.H.; Frearson, J.A. Development and validation of a cytochrome c-coupled assay for pteridine reductase 1 and dihydrofolate reductase (2010), Anal. Biochem., 396, 194-203.
[Kaur 2009] Kaur, J.; Singh, B.K.; Tripathi, R.P.; Singh, P.; Singh, N. Leishmania donovani: a glycosyl dihydropyridine analogue induces apoptosis like cell death via targeting pteridine reductase 1 in promastigotes (2009), Exp. Parasitol., 123, 258-264.
[Mpamhanga 2009] Mpamhanga, C.P.; Spinks, D.; Tulloch, L.B.; Shanks, E.J.; Robinson, D.A.; Collie, I.T.; Fairlamb, A.H.; Wyatt, P.G.; Frearson, J.A.; Hunter, W.N.; Gilbert, I.H.; Brenk, R. One scaffold, three binding modes: novel and selective pteridine reductase 1 inhibitors derived from fragment hits discovered by virtual screening (2009), J. Med. Chem., 52, 4454-4465.
[Singh 2009] Singh, N.; Kaur, J.; Kumar, P.; Gupta, S.; Singh, N.; Ghosal, A.; Dutta, A.; Kumar, A.; Tripathi, R.; Siddiqi, M.I.; Mandal, C.; Dube, A. An orally effective dihydropyrimidone (DHPM) analogue induces apoptosis-like cell death in clinical isolates of Leishmania donovani overexpressing pteridine reductase 1 (2009), Parasitol. Res., 105, 1317-1325.
[Nare 2009] Nare, B.; Garraway, L.A.; Vickers, T.J.; Beverley, S.M. PTR1-dependent synthesis of tetrahydrobiopterin contributes to oxidant susceptibility in the trypanosomatid protozoan parasite Leishmania major (2009), Curr. Genet., 55, 287-299.
[Kaur 2010a] Kaur, J.; Singh, N.; Singh, B.K.; Dube, A.; Tripathi, R.P.; Singh, P.; Singh, N. Leishmania donovani: oral therapy with glycosyl 1,4-dihydropyridine analogue showing apoptosis like phenotypes targeting pteridine reductase 1 in intracellular amastigotes (2010), Exp. Parasitol., 125, 310-314.
[Kaur 2010b] Kaur, J.; Sundar, S.; Singh, N. Molecular docking, structure-activity relationship and biological evaluation of the anticancer drug monastrol as a pteridine reductase inhibitor in a clinical isolate of Leishmania donovani (2010), J. Antimicrob. Chemother., 65, 1742-1748.
[Tulloch 2010] Tulloch, L.B.; Martini, V.P.; Iulek, J.; Huggan, J.K.; Lee, J.H.; Gibson, C.L.; Smith, T.K.; Suckling, C.J.; Hunter, W.N. Structure-based design of pteridine reductase inhibitors targeting African sleeping sickness and the leishmaniases (2010), J. Med. Chem., 53, 221-229.
[Sienkiewicz 2010] Sienkiewicz, N.; Ong, H.B.; Fairlamb, A.H. Trypanosoma brucei pteridine reductase 1 is essential for survival in vitro and for virulence in mice (2010), Mol. Microbiol., 77, 658-671.
[Barrack 2011] Barrack, K.L.; Tulloch, L.B.; Burke, L.A.; Fyfe, P.K.; Hunter, W.N. Structure of recombinant Leishmania donovani pteridine reductase reveals a disordered active site (2011), Acta Crystallogr. Sect. F, 67, 33-37.
[Spinks 2011] Spinks, D.; Ong, H.B.; Mpamhanga, C.P.; Shanks, E.J.; Robinson, D.A.; Collie, I.T.; Read, K.D.; Frearson, J.A.; Wyatt, P.G.; Brenk, R.; Fairlamb, A.H.; Gilbert, I.H. Design, synthesis and biological evaluation of novel inhibitors of Trypanosoma brucei pteridine reductase 1 (2011), ChemMedChem, 6, 302-308.
[Kazemi 2010] Kazemi, B.; Tohidi, F.; Bandehpour, M.; Yarian, F. Molecular cloning, expression and enzymatic assay of pteridine reductase 1 from Iranian lizard Leishmania (2010), Iran. Biomed. J., 14, 97-102.
[Ong 2011] Ong, H.B.; Sienkiewicz, N.; Wyllie, S.; Fairlamb, A.H. Dissecting the metabolic roles of pteridine reductase 1 in Trypanosoma brucei and Leishmania major (2011), J. Biol. Chem., 286, 10429-10438.
[Sahi 2012] Sahi, S.; Tewatia, P.; Ghosal, S. Leishmania donovani pteridine reductase 1: comparative protein modeling and protein-ligand interaction studies of the leishmanicidal constituents isolated from the fruits of Piper longum (2012), J. Mol. Model., 18, 5065-5073.
[Leite 2017] Leite, F.H.A.; Froes, T.Q.; da Silva, S.G.; de Souza, E.I.M.; Vital-Fujii, D.G.; Trossini, G.H.G.; Pita, S.S.D.R.; Castilho, M.S. An integrated approach towards the discovery of novel non-nucleoside Leishmania major pteridine reductase 1 inhibitors (2017), Eur. J. Med. Chem., 132, 322-332 .
[de Souza Moreira 2016] de Souza Moreira, D.; Ferreira, R.F.; Murta, S.M. Molecular characterization and functional analysis of pteridine reductase in wild-type and antimony-resistant Leishmania lines (2016), Exp. Parasitol., 160, 60-66 .
[Khalaf 2014] Khalaf, A.I.; Huggan, J.K.; Suckling, C.J.; Gibson, C.L.; Stewart, K.; Giordani, F.; Barrett, M.P.; Wong, P.E.; Barrack, K.L.; Hunter, W.N. Structure-based design and synthesis of antiparasitic pyrrolopyrimidines targeting pteridine reductase 1 (2014), J. Med. Chem., 57, 6479-6494 .
[Di Pisa 2017] Di Pisa, F.; Landi, G.; Dello Iacono, L.; Pozzi, C.; Borsari, C.; Ferrari, S.; Santucci, M.; Santarem, N.; Cordeiro-Da-Silva, A.; Moraes, C.; Alcantara, L.; Fontana, V.; Freitas-Junior, L.; Gul, S.; Kuzikov, M.; Behrens, B.; Poehner, I.; Wade, R.; Costi, Chroman-4-one derivatives targeting pteridine reductase 1 and showing anti-parasitic activity (2017), Molecules, 22, E426 .
[Landi 2020] Landi, G.; Linciano, P.; Tassone, G.; Costi, M.P.; Mangani, S.; Pozzi, C. High-resolution crystal structure of Trypanosoma brucei pteridine reductase 1 in complex with an innovative tricyclic-based inhibitor (2020), Acta Crystallogr. Sect. D, 76, 558-564 .
[Shamshad 2020] Shamshad, H.; Hafiz, A.; Althagafi, I.I.; Saeed, M.; Mirza, A.Z. Characterization of the Trypanosoma brucei pteridine reductase active-site using computational docking and virtual screening techniques (2020), Curr. Comput. aided Drug Des., 16, 583-598 .
[Linciano 2020] Linciano, P.; Cullia, G.; Borsari, C.; Santucci, M.; Ferrari, S.; Witt, G.; Gul, S.; Kuzikov, M.; Ellinger, B.; Santarem, N.; Cordeiro da Silva, A.; Conti, P.; Bolognesi, M.L.; Roberti, M.; Prati, F.; Bartoccini, F.; Retini, M.; Piersanti, G.; Cavalli, A.; Goldoni, L.; Bertozzi, S.M.; Bertozzi, F.; , B. Identification of a 2,4-diaminopyrimidine scaffold targeting Trypanosoma brucei pteridine reductase 1 from the LIBRA compound library screening campaign (2020), Eur. J. Med. Chem., 189, 112047 .
[Phadke 2020] Phadke, S.; Somani, R.; Pathak, D. New benzimidazole derivatives as inhibitors of Pteridine reductase 1 design, molecular docking study and ADMET prediction (2020), J. Appl. Pharm. Sci., 10, 30-39 .
[Labine 2020] Labine, M.; DePledge, L.; Feirer, N.; Greenwich, J.; Fuqua, C.; Allen, K. Enzymatic and mutational analysis of the PruA pteridine reductase required for pterin-dependent control of biofilm formation in Agrobacterium tumefaciens (2020), J. Bacteriol., 202, e00098-20 .
[Herrmann 2017] Herrmann, F.C.; Sivakumar, N.; Jose, J.; Costi, M.P.; Pozzi, C.; Schmidt, T.J. In silico identification and in vitro evaluation of natural inhibitors of Leishmania major pteridine reductase I (2017), Molecules, 22, 2166 .
[Kimuda 2019] Kimuda, M.P.; Laming, D.; Hoppe, H.C.; Tastan Bishop, Oe. Identification of novel potential inhibitors of pteridine reductase 1 in Trypanosoma brucei via computational structure-based approaches and in vitro inhibition assays (2019), Molecules, 24, 142 .
[Herrera-Acevedo 2021] Herrera-Acevedo, C.; Flores-Gaspar, A.; Scotti, L.; Mendonca-Junior, F.J.B.; Scotti, M.T.; Coy-Barrera, E. Identification of kaurane-type diterpenes as inhibitors of Leishmania pteridine reductase I (2021), Molecules, 26, 0000 .
[Tassone 2021] Tassone, G.; Landi, G.; Linciano, P.; Francesconi, V.; Tonelli, M.; Tagliazucchi, L.; Costi, M.P.; Mangani, S.; Pozzi, C. Evidence of pyrimethamine and cycloguanil analogues as dual inhibitors of Trypanosoma brucei pteridine reductase and dihydrofolate reductase (2021), Pharmaceuticals, 14, 636 .
[Bhattacharya 2021] Bhattacharya, A.; Leprohon, P.; Ouellette, M. Combined gene deletion of dihydrofolate reductase-thymidylate synthase and pteridine reductase in Leishmania infantum (2021), PLoS Negl. Trop. Dis., 15, e0009377 .